BES1/BZR1 Family Transcription Factors Regulate Plant Development via Brassinosteroid-Dependent and Independent Pathways
BES1/BZR1 Family Transcription Factors Regulate Plant Development via Brassinosteroid-Dependent and Independent Pathways. Hongyong Shi, et al. Int J Mol Sci. 2022 Sep;23(17):10149. PMC9478962, F3

A current model showing BES1/BZR1 family members are involved in several signal pathways. In a classical BR signaling pathway, BRI1-BR-BAK1 regulates gene expression mainly via the BES1/BZR1 transcription factors family, which have been well characterized within the past two-and-a-half decades. Genetic and biochemical analyses indicated that the EMS1-TPD1-SERK1/SERK2 regulates tapetum development through activating BES1 and its paralogs. BES1 and BZR1 directly regulate the expression of tapetum developmental genes, such as SPL, DYT1, and TDF1. The TDR-TDIF-BAK1 signaling pathway regulates xylem cell differentiation via BES1/BZR1 family members. A plasma membrane-associated OPS regulates phloem differentiation via activating BES1. However, it is unclear whether there is an undefined RLK which can interact with OPS. NILR1 plays a role in seed germination and cell expansion. Co-receptor BAK1 is shared by NILR1, and downstream components may also be the same as those in the BRI1-BR-BAK1 signaling pathway. Question marks represent unconfirmed steps.

Candidate Homo sapiens genes, from OCR of the figure and alias matching: BAK1
